Triiodothyronine
Larus argentatus, Comparative Toxicogenomics Database, MeSH D014284

Triiodothyronine binds to protein:
- ALB (PMID 20039755)
- TTR (PMID 19033396)

Triiodothyronine results in increased expression of mRNA:
- THRA, THRB (PMID 18983098)

Triiodothyronine results in decreased expression of mRNA:
- TTR (PMID 18983098)

Interactions in context:
- 2,2',3,4',5,5',6-heptachlorobiphenyl analog inhibits the reaction [Triiodothyronine binds to ALB protein] (PMID 20039755)
- 2,2',4,5'-tetrabromodiphenyl ether analog inhibits the reaction [Triiodothyronine binds to ALB protein] (PMID 20039755)
- 2,2',3,4',5,5',6-heptachlorobiphenyl analog inhibits the reaction [Triiodothyronine binds to TTR protein] (PMID 20039755)
- [2,2',4,4'-tetrabromodiphenyl ether analog binds to TTR protein] inhibits the reaction [Triiodothyronine binds to TTR protein] (PMID 19033396)
- [2,2',4,4'-tetrabromodiphenyl ether binds to TTR protein] inhibits the reaction [Triiodothyronine binds to TTR protein] (PMID 19033396)
- 2,2',4,5'-tetrabromodiphenyl ether analog inhibits the reaction [Triiodothyronine binds to TTR protein] (PMID 20039755)
- [Polychlorinated Biphenyls binds to TTR protein] inhibits the reaction [Triiodothyronine binds to TTR protein] (PMID 19033396)
